Pathway figure: Function of nuclear and cytoplasmic Yes-associated protein (YAP) and transcriptional coactivator with a PDZ-binding domain (TAZ)
Paper: YAP and TAZ: a nexus for Hippo signaling and beyond. Carsten Gram Hansen, et al. Trends Cell Biol. ;25(9):499-513. PMC4554827, F3
Possible Homo sapiens genes, matched automatically to the figure's text: DDX17, NCOA6, CTNNB1, CDC73
Possible Mus musculus genes, matched automatically to the figure's text: Ddx17, Ncoa6, Ctnnb1, Smad2, Smad3, Cdc73, Paf, Smad1

Caption: Function of nuclear and cytoplasmic Yes-associated protein (YAP) and transcriptional coactivator with a PDZ-binding domain (TAZ). (A) Transcriptional coactivation. Nuclear YAP and TAZ bind to transcription factors (TFs) and recruit the NCOA6 methyltransferase complex as well as the BRM-containing SWI/SNF chromatin-remodeling complex, which mediates TF target-specific gene transcription. (B) miRNA processing. Nuclear YAP inhibits DDX17, a regulatory component of the microprocessor complex. This nuclear inhibition decreases global miRNA on YAP stimulation. Of note, some specific miRNAs are upregulated on YAP nuclear activation. (C) Wnt signaling. Cytoplasmic YAP and TAZ sequester β-catenin and in some instances recruit β-TrCP to the destruction complex. This leads to nuclear β-catenin downregulation and therefore dampens Wnt signaling. Cytoplasmic YAP and TAZ also negatively regulate Wnt signaling by sequestering β-catenin and disheveled (DVL). YAP and TAZ dictate nuclear and cytoplasmic localization of SHP2 and therefore its function. This feeds into the Wnt signaling pathway because nuclear SHP2 dephosphorylates parafibromin (CDC73), which leads to increased β-catenin transcriptional activity. (D) Transforming growth factor beta (TGFβ)/BMP–SMAD signal. Cytoplasmic YAP and TAZ sequester SMAD2/3 in the cytoplasm and therefore inhibit SMAD2/3-mediated signaling, although these mechanisms seem not to be universal and somewhat controversial. Nuclear YAP activates SMAD1-mediated transcription.
